Organism: Homo sapiens

Ligands in cell-cell communication lists:
1. MOG (Myelin-oligodendrocyte glycoprotein): listed by Cellinker (via LIANA)

Receptor: VSTM4
Protein name: V-set and transmembrane domain-containing protein 4